Alitretinoin
Macaca fascicularis, Comparative Toxicogenomics Database, MeSH D000077556

Alitretinoin results in increased expression of protein:
- APOA1, FGB (PMID 9869165)

Alitretinoin results in increased activity of protein:
- PPARA (PMID 9869165)

Alitretinoin results in decreased expression of protein:
- SERPINE1 (PMID 9012633)
